P2Y purinoceptor 12
Homo sapiens, CORUM

Synonyms: P2RY12 homooligomer
Functions: G protein-coupled receptor signaling pathway; platelet activation; G protein-coupled purinergic nucleotide receptor signaling pathway; membrane raft
Drugs: P2Y12, a G protein-coupled receptor that plays a central role in platelet activation has been identified as the receptor targeted by the antithrombotic drug, clopidogrel. The active metabolite of Clopidogrel disrupts P2Y12 receptor oligomers and partitions them out of lipid rafts (PMID: 16835302). The P2Y12 receptor is a key player in primary haemostasis and in arterial thrombosis and is an established target for antithrombotic drugs including ticlopidine, clopidogrel, prasugrel and ticagrelor. Ticlopidine, clopidogrel and prasugrel are thienopyridines, which are all prodrugs that require hepatic enzyme-dependent conversion into an active metabolite that irreversibly bind to P2Y12 receptors. P2Y12 receptor antagonists, thienopyridines and ticagrelor, differ in their mode of action being prodrugs instead of direct acting and irreversibly instead of reversibly binding to P2Y12. Cangrelor, an ATP analogue, is a direct acting and reversibly binding P2Y12 receptor antagonist (PMID: 26758983).
Cell line: HEK293 cells
Purification: fluorescent resonance energy transfer
Reference: PMID 16835302

Subunits (1):
- P2RY12 (purinergic receptor P2Y12): P2Y purinoceptor 12
